EC 3.5.5.1: nitrilase (BRENDA) (part 7 of 8)
Reaction: A nitrile + 2 H2O = a carboxylate + NH3

Dong, T.T.; Gong, J.S.; Gu, B.C.; Zhang, Q.; Li, H.; Lu, Z.M.; Lu, M.L.; Shi, J.S.; Xu, Z.H. Significantly enhanced substrate tolerance of Pseudomonas putida nitrilase via atmospheric and room temperature plasma and cell immobilization (2017), Biores. Technol., 244, 1104-1110 .
Organisms: Pseudomonas putida
Application: synthesis (the strain mut-D3, with higher toxic substrate tolerance and enhanced robustness to extraneous factors is obtained via several rounds of screening. The free or immobilized catalysts of mut-D3 could serve as a good choice for nicotinic acid production from 3-cyanopyridine)

Su, E.; Lu, C.; Ma, X.; Cai, W.; Zhu, S. High-level production of Arthrobacter aurescens CYC705 nitrilase in Escherichia coli for biosynthesis of iminodiacetic acid (2016), Biotechnol. Appl. Biochem., 63, 564-571 .
Organisms: Paenarthrobacter aurescens, Paenarthrobacter aurescens CYC705
Substrates and products: iminodiacetonitrile + H2O -> iminodiacetic acid + NH3 [Paenarthrobacter aurescens, Paenarthrobacter aurescens CYC705]
Cloning: expression in Escherichia coli BL21(DE3)/pET28a-cyc705 with a recombinant plasmid pET28a-cyc705 [Paenarthrobacter aurescens]
Application: industry (the high-level production of Arthrobacter aurescens CYC705 nitrilase will meet the need of industrial biosynthesis of iminodiacetic acid) [Paenarthrobacter aurescens]; synthesis (the high-level production of Arthrobacter aurescens CYC705 nitrilase will meet the need of industrial biosynthesis of iminodiacetic acid) [Paenarthrobacter aurescens]

Liu, D.; Xi, L.; Han, D.; Dou, K.; Su, S.; Liu, J. Cloning, expression, and characterization of a novel nitrilase, PaCNit, from Pannonibacter carbonis Q4.6 (2019), Biotechnol. Lett., 41, 583-589 .
Organisms: Pannonibacter carbonis, Pannonibacter carbonis Q4.6
Substrates and products: 2-methylglutaronitrile + H2O -> ? + NH3 [Pannonibacter carbonis]; 3-cyanopyridine + 2 H2O -> nicotinic acid + NH3 [Pannonibacter carbonis]; 4-chlorobutyronitrile + H2O -> 4-chlorobutyrate + NH3 [Pannonibacter carbonis]; acetonitrile + H2O -> acetic acid + NH3 [Pannonibacter carbonis]; acrylonitrile + H2O -> acrylic acid + NH3 [Pannonibacter carbonis]; benzonitrile + 2 H2O -> benzoic acid + NH3 [Pannonibacter carbonis]; dicyanobutane + H2O -> ? + NH3 [Pannonibacter carbonis]; dicyanooctane + H2O -> ? + NH3 [Pannonibacter carbonis]; dodecanenitrile + H2O -> dodecanoic acid + NH3 [Pannonibacter carbonis]; fumaronitrile + H2O -> fumaric acid + NH3 [Pannonibacter carbonis]; iminodiacetonitrile + H2O -> iminodiacetic acid + NH3 [Pannonibacter carbonis]; indole-3-acetonitrile + H2O -> indol-3-acetic acid + NH3 [Pannonibacter carbonis]; mandelonitrile + H2O -> mandelic acid + NH3 [Pannonibacter carbonis]; pentanenitrile + H2O -> pentanoic acid + NH3 [Pannonibacter carbonis]; phenylacetonitrile + 2 H2O -> phenylacetic acid + NH3 [Pannonibacter carbonis]; phenylenediacetonitrile + H2O -> ? + NH3 [Pannonibacter carbonis]; phenylpropionitrile + 2 H2O -> phenylpropionic acid + NH3 [Pannonibacter carbonis]; succinonitrile + H2O -> succinic acid + NH3 [Pannonibacter carbonis]; thiophene + H2O -> ? + NH3 [Pannonibacter carbonis]
Metals and ions: Ag+ (1 mM, 3.2fold activation) [Pannonibacter carbonis]; Cr3+ (5 mM, 2.8fold activation) [Pannonibacter carbonis]; Cu2+ (5 mM, 1.3fold activation) [Pannonibacter carbonis]; Hg2+ (5 mM, 5.2fold activation) [Pannonibacter carbonis]; Ni2+ (5 mM, 3fold activation) [Pannonibacter carbonis]
Activators (+): acetone (5% (v/v), 1.2fold activation) [Pannonibacter carbonis]; dithiothreitol (1 mM, 1.2fold activation) [Pannonibacter carbonis]; EDTA (1 mM, 1.35fold activation) [Pannonibacter carbonis]; glycerin (1% (v/v), 1.3fold activation) [Pannonibacter carbonis]; L-cysteine (1 mM, 1.3fold activation) [Pannonibacter carbonis]; L-glutathione (1 mM, 1.3fold activation) [Pannonibacter carbonis]; SDS (1% (v/v), 1.4fold activation) [Pannonibacter carbonis]; Span-80 (1% (v/v), 1.2fold activation) [Pannonibacter carbonis]
Inhibitors (-): BaCl2 (5 mM, 35% inhibition) [Pannonibacter carbonis]; CaCl2 (5 mM, 34% inhibition) [Pannonibacter carbonis]; dimethyl sulfoxide (1% (v/v)) [Pannonibacter carbonis]; dithiothreitol (5 mM, 37% inhibition) [Pannonibacter carbonis]; DMSO (5% (v/v), % inhibition) [Pannonibacter carbonis]; ether (5% (v/v), 23% inhibition) [Pannonibacter carbonis]; ethyl acetate (5% (v/v), 35% inhibition) [Pannonibacter carbonis]; FeCl3 (5 mM, 23% inhibition) [Pannonibacter carbonis]; FeSO4 (5 mM, 47% inhibition) [Pannonibacter carbonis]; glycerin (5% (v/v), 52% inhibition) [Pannonibacter carbonis]; KCl (5 mM, 58% inhibition) [Pannonibacter carbonis]; methanol (5% (v/v), 29% inhibition) [Pannonibacter carbonis]; MgCl2 (5 mM, 18% inhibition) [Pannonibacter carbonis]; n-heptane (5% (v/v), 25% inhibition) [Pannonibacter carbonis]; NaCl (5 mM, 26% inhibition) [Pannonibacter carbonis]; SDS (5% (v/v), 37% inhibition) [Pannonibacter carbonis]; Triton X-100 (5% (v/v), 14% inhibition) [Pannonibacter carbonis]; ZnCl2 (5 mM, 32% inhibition) [Pannonibacter carbonis]
KM: 10.31 mM for 3-Cyanopyridine (pH 7.0, 65°C) [Pannonibacter carbonis]
pH optimum: 7 [Pannonibacter carbonis]
pH range: 4-11 (pH 4.0: about 40% of maximal activity, pH 11.0: about 50% of maximal activity) [Pannonibacter carbonis]
Temperature optimum: 65 °C [Pannonibacter carbonis]
Temperature range: 30-90 °C (30°C: about 60% of maximal activity, 90°C: about 50% of maximal activity) [Pannonibacter carbonis]
pH stability: 6-7 (relative enzyme activity is retained at pH 6.0 and 7.0 after incubating for 12 h at 4°C) [Pannonibacter carbonis]
Cloning: expression in Escherichia coli BL21 (DE3) [Pannonibacter carbonis]
Application: synthesis (the broad range of substrate specificity, the high activity towards aliphatic, aromatic, and arylacetonitriles, and the highly stability, in terms of temperature, pH, and metal ions make the enzyme a promising biocatalyst for mild nitrile hydrolysis) [Pannonibacter carbonis]
Names used: PaCNit [Pannonibacter carbonis]

Sonbol, S.A.; Ferreira, A.J.; Siam, R. Red Sea Atlantis II brine pool nitrilase with unique thermostability profile and heavy metal tolerance (2016), BMC Biotechnol., 16, 14 .
Organisms: Cereibacter sphaeroides, Cereibacter sphaeroides LHS-305, uncultured Burkholderiaceae bacterium
Protein: G5DDB2 [Cereibacter sphaeroides, Cereibacter sphaeroides LHS-305]; A0A140D8I8 [uncultured Burkholderiaceae bacterium]
Substrates and products: glutaronitrile + H2O -> glutaric acid + NH3 (activity towards glutaronitrile is 8.5% of that towards succinonitrile) [uncultured Burkholderiaceae bacterium]; no activity with mandelonitrile, arylacetonitrile and benzonitrile. No activity with acetamide and benzamide [uncultured Burkholderiaceae bacterium]; succinonitrile + H2O -> succinic acid + NH3 [uncultured Burkholderiaceae bacterium]
Inhibitors (-): CdCl2 (weak inhibition) [uncultured Burkholderiaceae bacterium]; CoCl2 (weak inhibition) [uncultured Burkholderiaceae bacterium]; Cu2+ (strong inhibition) [uncultured Burkholderiaceae bacterium]; Hg2+ (strong inhibition) [uncultured Burkholderiaceae bacterium]; the enzyme retains near maximal activity even in the presence of high concentrations of ZnCl2, MgSO4 and MnSO4 [uncultured Burkholderiaceae bacterium]; NaCl (the enzyme loses more than 75% of its activity at NaCl concentrations higher than 2.0 mol/l) [uncultured Burkholderiaceae bacterium]; NiSO4 (weak inhibition) [uncultured Burkholderiaceae bacterium]
KM: 59.4 mM for Succinonitrile (pH 7.2, 40°C) [uncultured Burkholderiaceae bacterium]
kcat: 0.472 s-1 for Succinonitrile (pH 7.2, 40°C) [uncultured Burkholderiaceae bacterium]
kcat/KM: 0.0079 mM-1 s-1 for Succinonitrile (pH 7.2, 40°C) [uncultured Burkholderiaceae bacterium]
Molecular weight: 38830 Da (calculated from sequence) [uncultured Burkholderiaceae bacterium]
pH optimum: 7 [uncultured Burkholderiaceae bacterium]
pH range: 5-9 (pH 5.0: about 40% of maximal activity, pH 9.0: about 55% of maximal activity) [uncultured Burkholderiaceae bacterium]
Temperature optimum: 35-40 °C [uncultured Burkholderiaceae bacterium]; 50 °C [Cereibacter sphaeroides]
Temperature range: 30-45 °C (30°C: about 65% of maximal activity, 45°C: about 25% of maximal activity) [uncultured Burkholderiaceae bacterium]
Thermal stability: 35 °C (1 min, about 10% loss of activity) [uncultured Burkholderiaceae bacterium]; 50 °C (1 min, about 25% loss of activity. 60 min, about 85% loss of activity) [uncultured Burkholderiaceae bacterium]; 55 °C (1 min, about 25% loss of activity) [uncultured Burkholderiaceae bacterium]; 60 °C (1 min, about 40% loss of activity) [uncultured Burkholderiaceae bacterium]; 65 °C (1 min, about 40% loss of activity) [uncultured Burkholderiaceae bacterium]; 70 °C (1 min, about 40% loss of activity) [uncultured Burkholderiaceae bacterium]; 75 °C (1 min, about 70% loss of activity) [uncultured Burkholderiaceae bacterium]; 80 °C (1 min, about 95% loss of activity) [uncultured Burkholderiaceae bacterium]
Cloning: expression into Escherichia coli BL21 (DE3) [uncultured Burkholderiaceae bacterium]
Purification: His-tagged enzyme [uncultured Burkholderiaceae bacterium]
Application: industry (the purified enzyme reveales its selectivity towards dinitriles, which suggests a possible industrial application in the synthesis of cyanocarboxylic acids) [uncultured Burkholderiaceae bacterium]; synthesis (the purified enzyme reveales its selectivity towards dinitriles, which suggests a possible industrial application in the synthesis of cyanocarboxylic acids) [uncultured Burkholderiaceae bacterium]
Names used: NitraS-ATII [Cereibacter sphaeroides, uncultured Burkholderiaceae bacterium]

Yu, S.; Yao, P.; Li, J.; Feng, J.; Wu, Q.; Zhu, D. Improving the catalytic efficiency and stereoselectivity of a nitrilase from Synechocystis sp. PCC6803 by semi-rational engineering en route to chiral gamma-amino acids (2019), Catal. Sci. Technol., 9, 1504-1510 .
Organisms: Synechocystis sp. PCC 6803
Protein: merR (Q55949)
Substrates and products: 3-(2-chlorophenyl)pentanedinitrile + H2O -> (3S)-3-(2-chlorophenyl)-4-cyanobutanoic acid (the specific activity of mutant enzyme P194A/I201A/F202V is 5.1fold higher than activity of wild-type enzyme The S-enantiomer ist formed with 74% enantiomeric excess by wild-type enzyme and with 97% enantiomeric excess by the mutant enzyme P194A/I201A/F202V); 3-(3-chlorophenyl)pentanedinitrile + H2O -> (3S)-3-(3-chlorophenyl)-4-cyanobutanoic acid (the specific activity of mutant enzyme P194A/I201A/F202V is 3.1fold higher than activity of wild-type enzyme The S-enantiomer ist formed with 93% enantiomeric excess by wild-type enzyme and with 98% enantiomeric excess by the mutant enzyme P194A/I201A/F202V); 3-(4-bromophenyl)pentanedinitrile + H2O -> (3S)-3-(4-bromophenyl)-4-cyanobutanoic acid (the specific activity of mutant enzyme P194A/I201A/F202V is 18.6fold higher than activity of wild-type enzyme The S-enantiomer ist formed with 97% enantiomeric excess by wild-type enzyme and with more than 99% enantiomeric excess by the mutant enzyme P194A/I201A/F202V); 3-(4-chlorophenyl)pentanedinitrile + H2O -> (3S)-3-(4-chlorophenyl)-4-cyanobutanoic acid (the specific activity of mutant enzyme P194A/I201A/F202V is 11.0fold higher than activity of wild-type enzyme The S-enantiomer ist formed with 97% enantiomeric excess by wild-type enzyme and with 99% enantiomeric excess by the mutant enzyme P194A/I201A/F202V); 3-(4-fluorophenyl)pentanedinitrile + H2O -> (3S)-4-cyano-3-(4-fluorophenyl)butanoic acid (the specific activity of mutant enzyme P194A/I201A/F202V is 8.8fold higher than activity of wild-type enzyme The S-enantiomer ist formed with 99% enantiomeric excess by wild-type enzyme and with more than 99% enantiomeric excess by the mutant enzyme P194A/I201A/F202V); 3-(4-hydroxyphenyl)pentanedinitrile + H2O -> (3S)-4-cyano-3-(4-hydroxyphenyl)butanoic acid (the specific activity of mutant enzyme P194A/I201A/F202V is 78fold higher than activity of wild-type enzyme); 3-(4-methoxyphenyl)pentanedinitrile + H2O -> (3S)-4-cyano-3-(4-methoxyphenyl)butanoic acid (the specific activity of mutant enzyme P194A/I201A/F202V is 12.8fold higher than activity of wild-type enzyme The S-enantiomer ist formed with 98% enantiomeric excess by wild-type enzyme and with more than 99% enantiomeric excess by the mutant enzyme P194A/I201A/F202V); 3-(4-methylphenyl)pentanedinitrile + H2O -> (3S)-4-cyano-3-(4-methylphenyl)butanoic acid (the specific activity of mutant enzyme P194A/I201A/F202V is 6.7fold higher than activity of wild-type enzyme The S-enantiomer ist formed with 98% enantiomeric excess by wild-type enzyme and with 99% enantiomeric excess by the mutant enzyme P194A/I201A/F202V); 3-(4-tert-butylphenyl)pentanedinitrile + H2O -> (3S)-3-(4-tert-butylphenyl)-4-cyanobutanoic acid (the specific activity of mutant enzyme P194A/I201A/F202V is2.3fold higher than activity of wild-type enzyme); 3-phenylpentanedinitrile + H2O -> (3S)-4-cyano-3-phenylbutanoic acid (the specific activity of mutant enzyme P194A/I201A/F202V is 5.8fold higher than activity of wild-type enzyme The S-enantiomer ist formed with 96% enantiomeric excess by wild-type enzyme and with 96% enantiomeric excess by the mutant enzyme P194A/I201A/F202V); 3-[4-(dimethylamino)phenyl]pentanedinitrile + H2O -> (3S)-4-cyano-3-[4-(dimethylamino)phenyl]butanoic acid (the specific activity of mutant enzyme P194A/I201A/F202V is 28.0fold higher than activity of wild-type enzyme); 3-[4-(methylsulfanyl)phenyl]pentanedinitrile + H2O -> (3S)-4-cyano-3-[4-(methylsulfanyl)phenyl]butanoic acid (the specific activity of mutant enzyme P194A/I201A/F202V is 18.0fold higher than activity of wild-type enzyme The S-enantiomer ist formed with 97% enantiomeric excess by wild-type enzyme and with more than 99% enantiomeric excess by the mutant enzyme P194A/I201A/F202V); 3-[4-(propan-2-yl)phenyl]pentanedinitrile + H2O -> (3S)-4-cyano-3-[4-(propan-2-yl)phenyl]butanoic acid (the specific activity of mutant enzyme P194A/I201A/F202V is 18.0fold higher than activity of wild-type enzyme The S-enantiomer ist formed with 95% enantiomeric excess by wild-type enzyme and with 98% enantiomeric excess by the mutant enzyme P194A/I201A/F202V)
Substrates and products: 3-[4-(trifluoromethyl)phenyl]pentanedinitrile + H2O -> (3S)-4-cyano-3-[4-(trifluoromethyl)phenyl]butanoic acid (the specific activity of mutant enzyme P194A/I201A/F202V is 4.8fold higher than activity of wild-type enzyme The S-enantiomer ist formed with 97% enantiomeric excess by wild-type enzyme and with 96% enantiomeric excess by the mutant enzyme P194A/I201A/F202V)
KM: 0.13 mM for 3-(4-chlorophenyl)pentanedinitrile (mutant F202V, sodium phosphate buffer, pH 7.0, 30°C); 0.25 mM for 3-(4-chlorophenyl)pentanedinitrile (wild-type enzyme, sodium phosphate buffer, pH 7.0, 30°C); 0.31 mM for 3-(4-chlorophenyl)pentanedinitrile (mutant P194A/F202V, sodium phosphate buffer, pH 7.0, 30°C); 0.38 mM for 3-(4-chlorophenyl)pentanedinitrile (mutant P194A, sodium phosphate buffer, pH 7.0, 30°C); 0.44 mM for 3-(4-chlorophenyl)pentanedinitrile (mutant P194A/I201A/F202V, sodium phosphate buffer, pH 7.0, 30°C)
kcat: 0.37 s-1 for 3-(4-chlorophenyl)pentanedinitrile (mutant P194A, sodium phosphate buffer, pH 7.0, 30°C); 0.43 s-1 for 3-(4-chlorophenyl)pentanedinitrile (wild-type enzyme, sodium phosphate buffer, pH 7.0, 30°C); 0.7 s-1 for 3-(4-chlorophenyl)pentanedinitrile (mutant F202V, sodium phosphate buffer, pH 7.0, 30°C); 3.48 s-1 for 3-(4-chlorophenyl)pentanedinitrile (mutant P194A/F202V, sodium phosphate buffer, pH 7.0, 30°C)
kcat/KM: 0.97 mM-1 s-1 for 3-(4-chlorophenyl)pentanedinitrile (mutant P194A, sodium phosphate buffer, pH 7.0, 30°C); 1.69 mM-1 s-1 for 3-(4-chlorophenyl)pentanedinitrile (wild-type enzyme, sodium phosphate buffer, pH 7.0, 30°C); 5.96 mM-1 s-1 for 3-(4-chlorophenyl)pentanedinitrile (mutant F202V, sodium phosphate buffer, pH 7.0, 30°C); 11.02 mM-1 s-1 for 3-(4-chlorophenyl)pentanedinitrile (mutant P194A/F202V, sodium phosphate buffer, pH 7.0, 30°C); 11.17 mM-1 s-1 for 3-(4-chlorophenyl)pentanedinitrile (mutant P194A/I201A/F202V, sodium phosphate buffer, pH 7.0, 30°C)
Variants: E142A (mutant enzyme shows almost no activity); F193A (mutant enzyme shows almost no activity); F202V (the mutant enzyme shows 6.25fold improvement in activity towards 3-(4-chlorophenyl) glutaronitrile relative to that of wild-type enzyme); F64A (lower activity as compared to wild-type enzyme); H141A (fold increase in activity as compared to wild-type enzyme. No tradeoff occurred in stereoselectivity); I201A (fold increase in activity as compared to wild-type enzyme. No tradeoff occurred in stereoselectivity); M197A (fold increase in activity as compared to wild-type enzyme. No tradeoff occurred in stereoselectivity); P194A (fold increase in activity as compared to wild-type enzyme. No tradeoff occurred in stereoselectivity); P194A/I201A/F202V (the mutant enzyme with a larger substrate-binding pocket displays significantly enhanced catalytic activity and enantioselectivity (S, 99% ee) toward 3-(4-chlorophenyl) glutaronitrile and other 3-substituted glutaronitriles); P202A (fold increase in activity as compared to wild-type enzyme. No tradeoff occurred in stereoselectivity); Q205A (lower activity as compared to wild-type enzyme); T139A (mutant enzyme shows almost no activity); V198A (lower activity as compared to wild-type enzyme. The enantiomeric excess value of mutant enzyme V198A is 75% (S)); W170A (mutant enzyme shows almost no activity); Y140A (lower activity as compared to wild-type enzyme); Y59A (mutant enzyme shows almost no activity)
Cloning: expression in Rosetta 2(DE3)pLySs
Application: synthesis (the use of mutant enzyme P194A/I201A/F202V is feasible for application in the production of (S)-3-(4-chlorophenyl)-4-cyanobutanoic acid en route to (R)-baclofen)

Woodward, J.D.; Trompetter, I.; Sewell, B.T.; Piotrowski, M. Substrate specificity of plant nitrilase complexes is affected by their helical twist (2018), Commun. Biol., 1, 186 .
Organisms: Capsella rubella
Protein: CARUB_v10005182mg (R0GJB9), CARUB_v10017572mg (R0H4W3)
Substrates and products: 3-butenenitrile + H2O -> 3-butenoic acid + NH3 (the enzyme displays a relatively high degree of specificity for 3-butenenitrile. Helical twist and substrate size correlate and when binding pocket residues are exchanged between two nitrilases that show the same twist but different specificities, their specificities change. It is proposed that helical twist influences the overall size of the binding pocket); 6-heptenenitrile + H2O -> 6-heptenoic acid + NH3 (the enzyme shows a preference for several aliphatic alkenenitriles with peak activity against 6-heptenenitrile. Helical twist and substrate size correlate and when binding pocket residues are exchanged between two nitrilases that show the same twist but different specificities, their specificities change. It is proposed that helical twist influences the overall size of the binding pocket)
Variants: C182A (inactive mutant); F80H (a single amino acid residue in position 80 (H80 in isoenzyme CrNIT1 and F80 in isoenzyme CrNIT2) is identified, that when exchanged, leads to an almost complete switch in substrate preference ratio. Position 80 exerts an influence on the helical twist); H80F (a single amino acid residue in position 80 (H80 in isoenzyme CrNIT1 and F80 in isoenzyme CrNIT2) is identified, that when exchanged, leads to an almost complete switch in substrate preference ratio. Position 80 exerts an influence on the helical twist); Helical twist and substrate size correlate and when binding pocket residues are exchanged between two nitrilases that show the same twist but different specificities, their specificities change
Names used: CrNIT1; CrNIT2; nitrilase 1

Cabrera, M.A.; Blamey, J.M. Cloning, overexpression, and characterization of a thermostable nitrilase from an antarctic Pyrococcus sp (2017), Extremophiles, 21, 861-869 .
Organisms: Pyrococcus sp. MC-FB
Substrates and products: 2-chlorobenzonitrile + H2O -> 2-chlorobenzoic acid + NH3 (1% of the activity compared to 2-cyanopyridine); 2-cyanopyridine + 2 H2O -> pyridine-2-carboxylic acid + NH3; 2-methylglutaronitrile + 4 H2O -> 2-methylglutaric acid + 2 NH3 (9% of the activity compared to 2-cyanopyridine); 3-chlorobenzonitrile + H2O -> 3-chlorobenzoic acid + NH3 (14% of the activity compared to 2-cyanopyridine); 3-cyanopyridine + 2 H2O -> pyridine-3-carboxylic acid + NH3 (30% of the activity compared to 2-cyanopyridine); 3-nitrobenzonitrile + H2O -> 3-nitrobenzoic acid + NH3 (16% of the activity compared to 2-cyanopyridine); 4-chlorobenzonitrile + H2O -> 4-chlorobenzoic acid + NH3 (11% of the activity compared to 2-cyanopyridine); 4-nitrobenzonitrile + H2O -> 4-nitrobenzoic acid + NH3 (11% of the activity compared to 2-cyanopyridine); adiponitrile + H2O -> adipic acid + NH3 (3% of the activity compared to 2-cyanopyridine); benzonitrile + 2 H2O -> benzoic acid + NH3 (7% of the activity compared to 2-cyanopyridine); the enzyme preferentially hydrolyzes aromatic nitriles. No activity with: cyclohexanecarbonitrile, malononitrile, butyronitrile, (R,S)-mandelonitrile, 2-phenylglycinonitrile, 2-nitrobenzonitrile; succinonitrile + H2O -> succinic acid + NH3 (18% of the activity compared to 2-cyanopyridine)
Activators (+): DTT (1 mM); L-cysteine (1 mM)
Inhibitors (-): Ag+; Cu2+; Hg2+; Zn2+
KM: 13.9 mM for 2-Cyanopyridine (pH 7.0, 90°C)
Specific activity: 0.0037 µmol/min/mg (pH 7.0, 90°C, substrate: 2-cyanopyridine)
Subunits: homodimer (2 * 30000, SDS-PAGE)
Molecular weight: 60000 Da (gel filtration)
pH optimum: 7
pH range: 6-7.5 (pH 6.0: about 60% of maximal activity, pH 7.5: about 50% of maximal activity)
Temperature optimum: 90 °C
Temperature range: 85-100 °C (85°C: about 45% of maximal activity, 100°C: about 50% of maximal activity)
Thermal stability: 90 °C (half-life: 8 h)
Cloning: overexpression in Escherichia coli
Names used: nitmc-fb

Dennett, G.V.; Blamey, J.M. A new thermophilic nitrilase from an antarctic hyperthermophilic microorganism (2016), Front. Bioeng. Biotechnol., 4, 5.
Organisms: Pyrococcus sp. M24D13
Substrates and products: 3-cyanopyridine + 2 H2O -> nicotinic acid + NH3; benzonitrile + 2 H2O -> benzoate + NH3; butyronitrile + H2O -> butyrate + NH3 (preference of the enzyme for phenylglycinonitrile); mandelonitrile + 2 H2O -> mandelate + NH3; no activity with molononitrile; phenylglycinonitrile + H2O -> phenylglycine + NH3 (preference of the enzyme for phenylglycinonitrile and butyronitrile as substrates)
Metals and ions: KCN (5 mM, 1.8fold activation, substrate: nenzonitrile)
Inhibitors (-): Ag+ (complete loss of activity); dithiothreitol (5 mM, complete inhibition); glutathione (5 mM, complete inhibition); Hg2+ (5 mM, 98% loss of activity); iodoacetamide (5 mM, 82% loss of activity)
KM: 0.3 mM for Benzonitrile (pH 8.0, 80°C)
kcat/KM: 205 mM-1 s-1 for Benzonitrile (pH 8.0, 80°C)
Specific activity: 3286.7 µmol/min/mg (subatrate: benzonitrile, pH 8.0, 80°C)
Subunits: monomer (1 * 37000, SDS-PAGE)
Molecular weight: 38500 Da (gel filtration)
pH optimum: 7.5
Temperature optimum: 85 °C
Thermal stability: 85 °C (8 h, the enzyme retains more than 50% of its activity)

Lehmann, T.; Janowitz, T.; Sanchez-Parra, B.; Alonso, M.P.; Trompetter, I.; Piotrowski, M.; Pollmann, S. Arabidopsis nitrilase 1 contributes to the regulation of root growth and development through modulation of auxin biosynthesis in seedlings (2017), Front. Plant Sci., 8, 36 .
Organisms: Arabidopsis thaliana
Protein: NIT1 (P32961)
Function: physiological function (the enzyme has profound effects on root morphogenesis in early seedling development)
Source tissue: root; seedling
Names used: nitrilase 1

Yusuf, F.; Rather, I.A.; Jamwal, U.; Gandhi, S.G.; Chaubey, A. Cloning and functional characterization of nitrilase from Fusarium proliferatum AUF-2 for detoxification of nitriles (2015), Funct. Integr. Genomics, 15, 413-424 .
Organisms: Fusarium proliferatum, Fusarium proliferatum AUF-2
Protein: A0A0E3D8K7 [Fusarium proliferatum, Fusarium proliferatum AUF-2]
Substrates and products: 2-cyanopyridine + 2 H2O -> pyridine 2-carboxylic acid + NH3 (110% of the activity compared to benzonitrile) [Fusarium proliferatum]; 3-aminobutyronitrile + H2O -> 3-aminobutyric acid + NH3 (201% of the activity compared to benzonitrile) [Fusarium proliferatum]; 3-cyanopyridine + 2 H2O -> pyridine-3-carboxylic acid + NH3 (151% of the activity compared to benzonitrile) [Fusarium proliferatum]; 3-nitrobenzonitrile + H2O -> 3-nitrobenzoic acid + NH3 (110% of the activity compared to benzonitrile) [Fusarium proliferatum]; 3-phenylpropionitrile + H2O -> 3-phenylpropionate + NH3 (151% of the activity compared to benzonitrile) [Fusarium proliferatum]; 4-aminobutyronitrile + H2O -> 4-aminobutyric acid + NH3 (251% of the activity compared to benzonitrile) [Fusarium proliferatum]; 4-cyanopyridine + 2 H2O -> pyridine-4-carboxylic acid + NH3 (225% of the activity compared to benzonitrile) [Fusarium proliferatum]; 4-nitrobenzonitrile + H2O -> 4-nitrobenzoic acid + NH3 (151% of the activity compared to benzonitrile) [Fusarium proliferatum]; acetonitrile + H2O -> acetate + NH3 (135% of the activity compared to benzonitrile) [Fusarium proliferatum, Fusarium proliferatum AUF-2]; acrylonitrile + H2O -> acrylate + NH3 (400% of the activity compared to benzonitrile) [Fusarium proliferatum]; benzonitrile + 2 H2O -> benzoic acid + NH3 [Fusarium proliferatum, Fusarium proliferatum AUF-2]; butyronitrile + H2O -> butyrate + NH3 (425% of the activity compared to benzonitrile) [Fusarium proliferatum, Fusarium proliferatum AUF-2]; di-phenylacetonitrile + H2O -> ? + NH3 (72% of the activity compared to benzonitrile) [Fusarium proliferatum]; glutaronitrile + H2O -> ? + NH3 (319% of the activity compared to benzonitrile) [Fusarium proliferatum]; mandelonitrile + H2O -> ? + NH3 (69% of the activity compared to benzonitrile) [Fusarium proliferatum]; no activity with fumaronitrile, succinonitrile [Fusarium proliferatum, Fusarium proliferatum AUF-2]; propionitrile + H2O -> propionate + NH3 (416% of the activity compared to benzonitrile) [Fusarium proliferatum, Fusarium proliferatum AUF-2]
Metals and ions: Ca2+ (1 mM, 1.1.5fold stimulation) [Fusarium proliferatum]; Fe2+ (1 mM, 1.1fold stimulation) [Fusarium proliferatum]; Fe3+ (1 mM, 1.25fold stimulation) [Fusarium proliferatum]; Mg2+ (1 mM, 1.25fold stimulation) [Fusarium proliferatum]; Mn2+ (1 mM, 1.2fold stimulation) [Fusarium proliferatum]; Zn2+ (1 mM, 1.2fold stimulation) [Fusarium proliferatum]
Activators (+): EDTA (1 mM, 1.3fold stimulation) [Fusarium proliferatum]
Inhibitors (-): Ag+ (1 mM, complete inhibition) [Fusarium proliferatum]; Ba2+ (1 mM, 45% inhibition) [Fusarium proliferatum]; Co2+ (1 mM, 35% inhibition) [Fusarium proliferatum]; Cu2+ (1 mM, 30% inhibition) [Fusarium proliferatum]; Dichloromethane (5% (v/v), 70% inhibition) [Fusarium proliferatum]; ethanol (5% (v/v), 45% inhibition) [Fusarium proliferatum]; hexane (5% (v/v), 80% inhibition) [Fusarium proliferatum]; Li+ (1 mM, 20% inhibition) [Fusarium proliferatum]; methanol (5% (v/v), 30% inhibition) [Fusarium proliferatum]; Ni2+ (1 mM, 40% inhibition) [Fusarium proliferatum]; Propanol (5% (v/v), 80% inhibition) [Fusarium proliferatum]; Toluene (5% (v/v), 95% inhibition) [Fusarium proliferatum]
KM: 1.55 mM for Benzonitrile (pH 8.0, 37°C) [Fusarium proliferatum]
Specific activity: 14.6 µmol/min/mg (pH 8.0, 37°C, substrate: benzonitrile) [Fusarium proliferatum]
Subunits: x * 37000, SDS-PAGE [Fusarium proliferatum]
Molecular weight: 37000 Da (SDS-PAGE) [Fusarium proliferatum]
pH optimum: 8 [Fusarium proliferatum]
pH range: 6-9.5 (pH 6.0: about 65% of maximal activity, pH 9.5: about 65% of maximal activity) [Fusarium proliferatum]
Temperature optimum: 35-40 °C [Fusarium proliferatum]
Temperature range: 20-45 °C (20°C: about 40% of maximal activity, 45°C: about 60% of maximal activity) [Fusarium proliferatum]
Cloning: expression of the recombinant protein with His6-tag in Escherichia coli strain BL21 [Fusarium proliferatum]

Liu, Z.Q.; Lu, M.M.; Zhang, X.H.; Cheng, F.; Xu, J.M.; Xue, Y.P.; Jin, L.Q.; Wang, Y.S.; Zheng, Y.G. Significant improvement of the nitrilase activity by semi-rational protein engineering and its application in the production of iminodiacetic acid (2018), Int. J. Biol. Macromol., 116, 563-571 .
Organisms: Acidovorax facilis
Protein: nitA (Q1W2L4)
Substrates and products: adiponitrile + 2 H2O -> adipic acid + 2 NH3; iminodiacetonitrile + 2 H2O -> iminodiacetic acid + 2 NH3 (high activity)
Metals and ions: Co2+ (5 mM, stimulates wild-type nitrilase 4.8fold and the mutant enzyme F168V/T201N/S192F/M191T/F192S 3.3fold)
Activators (+): EDTA (activates wild-type nitrilase and mutant enzyme F168V/T201N/S192F/M191T/F192S)
Inhibitors (-): Cu2+; Tween 80; Zn2+
KM: 536.2 mM for iminodiacetonitrile (35°C, pH 7.5, mutant enzyme F168V/T201N/S192F/M191T/F192S); 821.5 mM for iminodiacetonitrile (35°C, pH 7.5, wild-type enzyme)
kcat: 7.47 s-1 for iminodiacetonitrile (35°C, pH 7.5, wild-type enzyme); 9.19 s-1 for iminodiacetonitrile (35°C, pH 7.5, mutant enzyme F168V/T201N/S192F/M191T/F192S)
Variants: F168V/T201N/S192F/M191T/F192S (the mutant enzyme shows 136% improvement in specific activity. Vmax and kcat are enhanced 1.23fold and 1.23fold, while the Km is decreased 1.53fold)
Subunits: x * 43000, wild-type enzyme and mutant enzyme F168V/T201N/S192F/M191T/F192S, SDS-PAGE
Molecular weight: 43000 Da (wild-type enzyme and mutant enzyme F168V/T201N/S192F/M191T/F192S, SDS-PAGE)
pH optimum: 7 (wild-type enzyme and mutant enzyme F168V/T201N/S192F/M191T/F192S)
Temperature optimum: 40 °C (mutant enzyme F168V/T201N/S192F/M191T/F192S); 45 °C (wild-type enzyme)
Temperature range: 30-60 °C (30°C: about 85% of maximal activity, 60°C: about 50% of maximal activity)
Thermal stability: 35 °C (half-life of mutant enzyme F168V/T201N/S192F/M191T/F192S: 17.39 h. Half-life of wild-type enzyme 14.51 h); 45 °C (wild-type nitrilase and mutant enzyme F168V/T201N/S192F/M191T/F192S are not thermally stable at temperatures higher than 45°C)
Cloning: expression in Escherichia coli BL21 (DE3)
Application: synthesis (mutant nitrilase F168V/T201N/S192F/M191T/F192S is promising in applications for the upscale production of iminodiacetic acid)

Xu, Z.; Huang, J.W.; Xia, C.J.; Zou, S.P.; Xue, Y.P.; Zheng, Y.G. Enhanced catalytic stability and reusability of nitrilase encapsulated in ethyleneamine-mediated biosilica for regioselective hydrolysis of 1-cyanocycloalkaneacetonitrile (2019), Int. J. Biol. Macromol., 130, 117-124 .
Organisms: Acidovorax facilis
Protein: nitA (Q1W2L4)
Substrates and products: 1-cyanocyclohexaneacetonitrile + H2O -> 1-cyanocyclohexaneacetic acid + NH3
KM: 141 mM for 1-cyanocyclohexaneacetonitrile (40°C, pH 7.0, soluble enzyme); 280 mM for 1-cyanocyclohexaneacetonitrile (40°C, pH 7.0, enzyme ecapsulated in ethyleneamine-mediated biosilica)
pH optimum: 7 (soluble and enzyme ecapsulated in ethyleneamine-mediated biosilica)
pH range: 6-10 (pH 6.0: about 65% of maximal activity, pH 10.0: about 75% of maximal activity, soluble enzyme); 6-10 (pH 6.0: about 70% of maximal activity, pH 10.0: about 80% of maximal activity, enzyme ecapsulated in ethyleneamine-mediated biosilica)
Temperature optimum: 40 °C (soluble and enzyme ecapsulated in ethyleneamine-mediated biosilica)
Temperature range: 20-60 °C (20°C: about 55% of maximal activity, 60°C: about 65% of maximal activity, soluble enzyme); 20-60 °C (20°C: about 65% of maximal activity, 60°C: about 75% of maximal activity, enzyme ecapsulated in ethyleneamine-mediated biosilica)
Thermal stability: 50 °C (2 h, soluble enzyme loses 41% of its activity); 60 °C (2 h, soluble enzyme loses 82.5% of its activity. The enzyme ecapsulated in ethyleneamine-mediated biosilica retains 77.7% of its initial activity)
Stability: high recycling efficiency of enzyme ecapsulated in ethyleneamine-mediated biosilica. The residual activity of the enzyme ecapsulated in ethyleneamine-mediated biosilica retains 94.2% of its initial activity after 16 cycles of reaction. Even after 20 cycles, its residual activity keeps approximately 77.1% of its initial activity; the enzyme ecapsulated in ethyleneamine-mediated biosilica has significantly improved temperature tolerance
Application: synthesis (Nitrilase-catalyzed regioselective hydrolysis of 1-cyanocyclohexaneacetonitrile is a green and efficient approach for the preparation of 1-cyanocyclohexaneacetic acid, a key precursor for the synthesis of gabapentin. The enzyme ecapsulated in ethyleneamine-mediated biosilica an be used as a biocatalyst for the development of an efficient biotransformation process for the synthesis of 1-cyanocyclohexaneacetic acid)
Names used: NitA